Target: WBP4
Organism: Homo sapiens
Identifier: O75554
Protein name: WW domain-binding protein 4

Regulation collected from pathway and interaction resources:
1. AR (Androgen receptor) regulates transcription of WBP4 [HTRIdb; PMID 20610535]
2. Binding partners, no direction known: BUB3 [DOMINO, SPIKE; PMID 16055720]; CAPRIN1 [DOMINO, SPIKE; PMID 16055720]; CHERP [DOMINO, SPIKE; PMID 16055720]; CHTF8 [DOMINO, SPIKE; PMID 16055720]; CPSF6 [DOMINO, SPIKE; PMID 16055720]; CPSF7 [DOMINO, HINT, SPIKE; PMID 16055720, 34133714]; DDX23 [DOMINO, SPIKE; PMID 16055720]; DDX3X [DOMINO, SPIKE; PMID 16055720]; DHX15 [HINT, SPIKE; PMID 16055720, 28838205]; DIAPH1 [DOMINO, SPIKE; PMID 16055720]; EFTUD2 [DOMINO, SPIKE; PMID 16055720]; EWSR1 [DOMINO, SPIKE; PMID 16055720]; FUS [DOMINO, SPIKE; PMID 16055720]; HLTF [DOMINO, SPIKE; PMID 16055720]; HNRNPK [HINT, SPIKE; PMID 16055720, 28838205]; HNRNPU [DOMINO, SPIKE; PMID 16055720]; KHDRBS1 [DOMINO, HINT, HPRD, IntAct, SPIKE; PMID 10748127, 16055720]; PABPC1 [DOMINO, SPIKE; PMID 16055720]; PRPF3 [DOMINO, SPIKE; PMID 16055720]; PRPF4 [DOMINO, HINT, SPIKE; PMID 16055720, 33961781]; PSPC1 [DOMINO, SPIKE; PMID 16055720]; SART1 [DOMINO, HINT, SPIKE; PMID 16055720, 33961781]; SCAF4 [DOMINO, SPIKE; PMID 16055720]; SF3A1 [DOMINO, HINT, SPIKE; PMID 16055720, 28838205]; SF3A2 [DOMINO, SPIKE; PMID 16055720]; SF3A3 [DOMINO, SPIKE; PMID 16055720]; SF3B1 [DOMINO, SPIKE; PMID 16055720]; SF3B3 [DOMINO, SPIKE; PMID 16055720]; SFPQ [DOMINO, SPIKE; PMID 16055720]; SNRNP200 [HINT, IntAct; PMID 28781166, 28838205, 30315277, 35188580, 35241646, 38658629, 38778104]
3. Binding partners, no direction known: SNRNP70 [DOMINO, SPIKE; PMID 16055720]; SNRPA [DOMINO, HINT, SPIKE; PMID 16055720, 34133714]; TCERG1 [DOMINO, SPIKE; PMID 16055720]; WAS [DOMINO, SPIKE; PMID 16055720]; WBP11 [DOMINO, HINT, SPIKE; PMID 16055720, 28838205, 34133714]; WIPF1 [DOMINO, SPIKE; PMID 16055720]; XRCC6 [DOMINO, SPIKE; PMID 16055720]; ZNF207 [DOMINO, SPIKE; PMID 16055720]

Intercellular roles and location: intracellular